HRAS mutation
KEGG variant 3265v2, Homo sapiens
Type: Gain of function
Gene: HRAS  GTPase HRas isoform 1

## Variations
mutation G12S; ClinVar: 12602; dbSNP: rs104894229; COSM: 480
mutation G12C; ClinVar: 12613; dbSNP: rs104894229; COSM: 481
mutation G13R; ClinVar: 35554; dbSNP: rs104894228; COSM: 486
mutation G13V; ClinVar: 180848; dbSNP: rs104894226; COSM: 489
mutation Q61R; ClinVar: 160364; dbSNP: rs121913233; COSM: 499
mutation Q61L; ClinVar: 376033; dbSNP: rs121913233; COSM: 498

## Networks
ERK signaling (cancer) (nt06210)
Bladder cancer (nt06265)
MAPK signaling (nt06526)

## Diseases
Bladder cancer (H00022)

## References
Jebar AH et al. FGFR3 and Ras gene mutations are mutually exclusive genetic events in urothelial cell carcinoma. Oncogene 24:5218-25 (2005) doi:10.1038/sj.onc.1208705
